serine/threonine kinase 35
KEGG ortholog K08859
Symbol: STK35, PDIK1, CLIK1
EC: 2.7.11.1

## Functional classification
- KEGG Orthology (KO) > Brite Hierarchies > Protein families: metabolism > Protein kinases
- Enzymes > 2. Transferases > 2.7  Transferring phosphorus-containing groups > 2.7.11  Protein-serine/threonine kinases > 2.7.11.1  non-specific serine/threonine protein kinase
- Protein kinases > Serine/threonine kinases: Other > NKF4 family

## Genes in model organisms
- Homo sapiens (human): STK35
- Mus musculus (house mouse): Stk35
- Rattus norvegicus (rat): Stk35
- Danio rerio (zebrafish): stk35l, stk35

## References
- Vallenius T and Makela TP. Clik1: a novel kinase targeted to actin stress fibers by the CLP-36 PDZ-LIM protein. J Cell Sci 115:2067-73 (2002)
- Goyal P et al. Identifying and characterizing a novel protein kinase STK35L1 and deciphering its orthologs and close-homologs in vertebrates. PLoS One 4:e6981 (2009) doi:10.1371/journal.pone.0006981
